# ω-conotoxin CVIA
Type: peptide

Targets:
- Cav2.1 [Cacna1a] (channel blocker, antagonist; pIC50 6.1; rat; PMID 10938268)
- Cav2.2 [Cacna1b] (channel blocker, antagonist; pIC50 9.3; rat; PMID 10938268)